Pathway figure: microRNA Expression Profile of Purified Alveolar Epithelial Type II Cells
Paper: microRNA Expression Profile of Purified Alveolar Epithelial Type II Cells. Stefan Dehmel, et al. Genes (Basel). 2022 Aug;13(8):1420. PMC9407429, F6
Text mining of the figure suggests these Homo sapiens genes: TGFBR2, MAPK14, TGFB3, TRAF6, ACVR1, ACVR1B, BMPR2, KRAS, GSC, BMPR1B, HOXC8, RUNX2, NKX2-5
Text mining of the figure suggests these Mus musculus genes: Tgfbr2, Mapk14, Tgfb3, Traf6, Acvr1, Acvr1b, Smad3, Smad4, Bmpr2, Kras, Gsc, Map2k1, Fos, Bmpr1b, Smad5, Hoxc8, Runx2, Nkx2-5

Caption: Mapping of ATII miRNAs to TGF-β signaling pathway components. This figure represents the canonical TGF-β signaling pathway from the Ingenuity®pathway library. Orange arrows and outlines indicate ATII miRNA targeted members within molecule families (dark grey icons). Red arrowheads symbolize ATII miRNAs. For example, TGFBR2 is a member of the type II TGF-β receptors, and its mRNA is targeted by miR-17-5p. Compare for an overview of interactions.
